De novo sequencing and comparative analysis of leaf transcriptomes of diverse condensed tannin-containing lines of underutilized Psophocarpus tetragonolobus (L.) DC
De novo sequencing and comparative analysis of leaf transcriptomes of diverse condensed tannin-containing lines of underutilized Psophocarpus tetragonolobus (L.) DC. Vinayak Singh, et al. Sci Rep. 2017;7:44733. PMC5359716, F6

. Contigs involved in flavonoid biosynthetic pathway in leaf tissue of P. tetragonolobus.
